alanosine
Mus musculus, Comparative Toxicogenomics Database, MeSH C000082

Interactions in context:
- alanosine inhibits the reaction [imeglimin promotes the reaction [Glucose results in increased expression of MKI67 protein]] (PMID 40638403)
